cardiac outflow tract morphogenesis enabled by bves Drer
GO-CAM causal activity model. Organism: Danio rerio.

Activities:
1. activity of popdc1 [mutant phenotype: PMID 32843646]
   is causally upstream of or within heart looping [mutant phenotype: PMID 32843646]

2. activity of popdc1 [mutant phenotype: PMID 32843646]
   is causally upstream of or within outflow tract morphogenesis [mutant phenotype: PMID 32843646]

Gene products: popdc1